Pathway figure: Genetic Profiling of the Isoprenoid and Sterol Biosynthesis Pathway Genes of Trypanosoma cruzi
Paper: Genetic Profiling of the Isoprenoid and Sterol Biosynthesis Pathway Genes of Trypanosoma cruzi . Raúl O. Cosentino, et al. PLoS One. 2014;9(5):e96762. PMC4020770, Figure 2
Text mining of the figure suggests these Homo sapiens genes: HMGB2, IDI1, HMGB1

Caption: The figure shows the metabolic steps leading to farnesyl-diphosphate, from acetyl-CoA, and the corresponding yeast and T. cruzi enzymes that catalyze these steps. Gene names used are those in and .
